# Fur regulon

Organism: Acidithiobacillus ferrooxidans ATCC 23270
Source: CollecTF

Repressed targets (7):
- AFE_RS11540 (AFE_2523), FeoA family protein: site GTAATAAGACTCATTCGT at NC_011761.1:2242097-2242114, Beta-gal reporter assay, EMSA, FURTA, In-vitro transcription, Luciferase reporter assay, PSSM site search, Site directed mutagenesis, PMID 17355989
- AFE_RS12765 (AFE_2779), heavy metal translocating P-type ATPase: site GAAACGATAATTTTATTG at NC_011761.1:2473196-2473213, Beta-gal reporter assay, EMSA, FURTA, In-vitro transcription, Luciferase reporter assay, PSSM site search, Site directed mutagenesis, PMID 17355989
- AFE_RS10455 (AFE_2271), winged helix-turn-helix transcriptional regulator: site AAAATGACAATTTTATGA at NC_011761.1:2023166-2023183, Beta-gal reporter assay, EMSA, FURTA, In-vitro transcription, Luciferase reporter assay, PSSM site search, Site directed mutagenesis, PMID 17355989
- AFE_RS06965 (AFE_1491), ABC transporter ATP-binding protein: site GATGTTGATCATCGTAATG at NC_011761.1:1290280-1290298, Consensus search, EMSA, qRT-PCR [RNA], PMID 21132364
Operon AFE_1490 to AFE_1495
  - AFE_RS06960 (AFE_1490), FecCD family ABC transporter permease: site GAAAATGTTTTCCACTGCA at NC_011761.1:1289223-1289241, Consensus search, EMSA, qRT-PCR [RNA], PMID 21132364
  - AFE_RS06985 (AFE_1495), FecCD family ABC transporter permease
- AFE_RS06940 (AFE_1485), MotA/TolQ/ExbB proton channel family protein: site GCCAACAATTTTTATTCGA at NC_011761.1:1285769-1285787, Consensus search, EMSA, qRT-PCR [RNA], PMID 21132364

Targets with no stated sign (2):
- AFE_RS07000 (AFE_1498), extracellular solute-binding protein: site TACTGGTAACTATTTTTG at NC_011761.1:1300152-1300169, Beta-gal reporter assay, EMSA, FURTA, In-vitro transcription, PSSM site search, PMID 17355989
- AFE_RS03175 (AFE_0672), Rrf2 family transcriptional regulator: site ATAAGGGTGAGCATACGG at NC_011761.1:601125-601142, Beta-gal reporter assay, EMSA, FURTA, In-vitro transcription, PSSM site search, PMID 17355989

Regulator gene: B7J425, ferric iron uptake transcriptional regulator
